One subsystem of Richards2016 - Genome-scale metabolic reconstruction of Methanococcus maripaludis (iMR539) (BioModels BIOMD0000001099), a genome-scale metabolic model of Methanococcus maripaludis: 1 reaction and 1 gene.

reaction | equation | compartment | EC | gene rule | PMID
Cytosine aminohydrolase | H+ + H2O + Cytosine -> NH3 + Uracil | cytosol | 3.5.4.1 | MMP0869 | -

Subsystem: Creatine and Creatinine Degradation